CA4 (Homo sapiens): relations recorded in Recon X
The pairs below are inferred automatically from reactions and complexes. Any citations are for those, not for the pair itself.

CA4 catalyses a step that follows the step catalysed by ABTB2 [PMID 1657986, 7574487, 11101628, 11172051, 11676494, 12054464 and 1 more]; ALDH1L1 [PMID 7574487, 11101628, 11172051, 11676494, 14600151]; AQP8 [PMID 7574487, 11101628, 11172051, 11676494, 14600151, 15749715]; CAT [PMID 1657986, 7574487, 11101628, 11172051, 11676494, 12054464 and 1 more]; ITPA [PMID 7574487, 10727395, 11101628, 11172051, 11676494, 14600151]; RRM1 [PMID 7574487, 11101628, 11172051, 11676494, 14600151, 14722772]; RRM2 [PMID 7574487, 11101628, 11172051, 11676494, 14600151, 14722772]; RRM2B [PMID 7574487, 11101628, 11172051, 11676494, 14600151, 14722772]; SLC11A2 [PMID 7574487, 11076394, 11076396, 11101628, 11172051, 11676494 and 2 more]; SLC13A3 [PMID 7574487, 11076394, 11076396, 11101628, 11172051, 11676494 and 2 more]; SLC4A1 [PMID 1311094, 2111324, 2594752, 3015590, 7506871, 7530501 and 31 more]; SLC4A10 [PMID 7574487, 11101628, 11172051, 11676494, 14600151, 14722772]; SLC4A2 [PMID 1311094, 2111324, 2594752, 3015590, 7506871, 7530501 and 31 more]; SLC4A7 [PMID 1311094, 2111324, 7574487, 7625839, 9054574, 9235899 and 26 more]; SLC4A8 [PMID 7574487, 11101628, 11133997, 11172051, 11676494, 14600151 and 1 more]; SLC4A9 [PMID 1311094, 2111324, 7574487, 7625839, 9054574, 9235899 and 26 more]; SLC5A1 [PMID 2490366, 7574487, 8063771, 11024018, 11034615, 11101628 and 4 more]; SLC7A9 [PMID 7574487, 11076394, 11076396, 11101628, 11172051, 11676494 and 2 more]; SLCO1A2 [PMID 7574487, 8787677, 9007731, 9334206, 11101628, 11172051 and 3 more]; SLCO1B1 [PMID 7574487, 9007731, 9334206, 10358072, 11101628, 11172051 and 3 more]; SLCO1C1 [PMID 7574487, 9007731, 9334206, 11101628, 11172051, 11676494 and 2 more]; SLCO2A1 [PMID 7574487, 8787677, 9334206, 11101628, 11172051, 11676494 and 2 more]; SLCO2B1 [PMID 7574487, 9007731, 9334206, 11101628, 11172051, 11676494 and 2 more]; SLCO3A1 [PMID 7574487, 8787677, 9007731, 9334206, 11101628, 11172051 and 3 more]; SLCO4A1 [PMID 7574487, 8787677, 9007731, 9334206, 11101628, 11172051 and 3 more].
CA4 catalyses a step that precedes the step catalysed by ACACA [PMID 7574487, 11101628, 11172051, 11676494, 14600151]; ACACB [PMID 7574487, 11101628, 11172051, 11676494, 14600151]; AQP8 [PMID 7574487, 11101628, 11172051, 11676494, 14600151, 15749715]; ATP6V0A1 [PMID 7574487, 10224039, 11101628, 11172051, 11676494, 12628346 and 1 more]; ATP6V0A2 [PMID 7574487, 10224039, 11101628, 11172051, 11676494, 12628346 and 1 more]; ATP6V0A4 [PMID 7574487, 10224039, 11101628, 11172051, 11676494, 12628346 and 1 more]; ATP6V0B [PMID 7574487, 10224039, 11101628, 11172051, 11676494, 12628346 and 1 more]; ATP6V0C [PMID 7574487, 10224039, 11101628, 11172051, 11676494, 12628346 and 1 more]; ATP6V0D1 [PMID 7574487, 10224039, 11101628, 11172051, 11676494, 12628346 and 1 more]; ATP6V0D2 [PMID 7574487, 10224039, 11101628, 11172051, 11676494, 12628346 and 1 more]; ATP6V0E1 [PMID 7574487, 10224039, 11101628, 11172051, 11676494, 12628346 and 1 more]; ATP6V1A [PMID 7574487, 10224039, 11101628, 11172051, 11676494, 12628346 and 1 more]; ATP6V1B1 [PMID 7574487, 10224039, 11101628, 11172051, 11676494, 12628346 and 1 more]; ATP6V1B2 [PMID 7574487, 10224039, 11101628, 11172051, 11676494, 12628346 and 1 more]; ATP6V1C1 [PMID 7574487, 10224039, 11101628, 11172051, 11676494, 12628346 and 1 more]; ATP6V1C2 [PMID 7574487, 10224039, 11101628, 11172051, 11676494, 12628346 and 1 more]; ATP6V1D [PMID 7574487, 10224039, 11101628, 11172051, 11676494, 12628346 and 1 more]; ATP6V1E1 [PMID 7574487, 10224039, 11101628, 11172051, 11676494, 12628346 and 1 more]; ATP6V1E2 [PMID 7574487, 10224039, 11101628, 11172051, 11676494, 12628346 and 1 more]; ATP6V1F [PMID 7574487, 10224039, 11101628, 11172051, 11676494, 12628346 and 1 more]; ATP6V1G1 [PMID 7574487, 10224039, 11101628, 11172051, 11676494, 12628346 and 1 more]; ATP6V1G2 [PMID 7574487, 10224039, 11101628, 11172051, 11676494, 12628346 and 1 more]; ATP6V1G3 [PMID 7574487, 10224039, 11101628, 11172051, 11676494, 12628346 and 1 more]; ATP6V1H [PMID 7574487, 10224039, 11101628, 11172051, 11676494, 12628346 and 1 more]; CAD [PMID 7574487, 11101628, 11172051, 11676494, 14600151].
CA4 catalyses a step that precedes the step catalysed by GNE [PMID 4310599, 7574487, 11101628, 11172051, 11278832, 11676494 and 1 more]; ITPA [PMID 7574487, 10727395, 11101628, 11172051, 11676494, 14600151]; SLC11A2 [PMID 7574487, 11076394, 11076396, 11101628, 11172051, 11676494 and 2 more]; SLC13A3 [PMID 7574487, 11076394, 11076396, 11101628, 11172051, 11676494 and 2 more]; SLC26A1 [PMID 7574487, 11101628, 11172051, 11676494, 12759755, 14600151]; SLC26A11 [PMID 7574487, 11101628, 11172051, 11676494, 12759755, 14600151]; SLC26A2 [PMID 7574487, 11101628, 11172051, 11676494, 12759755, 14600151]; SLC26A3 [PMID 7574487, 11101628, 11172051, 11676494, 12759755, 14600151]; SLC26A7 [PMID 7574487, 11101628, 11172051, 11676494, 12759755, 14600151]; SLC26A9 [PMID 7574487, 11101628, 11172051, 11676494, 12759755, 14600151]; SLC4A1 [PMID 7574487, 11101628, 11172051, 11302728, 11676494, 12027221 and 2 more]; SLC4A10 [PMID 7574487, 11101628, 11172051, 11676494, 14600151, 14722772]; SLC4A2 [PMID 7574487, 11101628, 11172051, 11302728, 11676494, 12027221 and 2 more]; SLC4A7 [PMID 7574487, 10993873, 11101628, 11172051, 11676494, 11875267 and 2 more]; SLC4A8 [PMID 7574487, 11101628, 11172051, 11676494, 14600151, 14722772]; SLC4A9 [PMID 7574487, 11101628, 11172051, 11302728, 11676494, 12027221 and 2 more]; SLC5A1 [PMID 2490366, 7574487, 8063771, 11024018, 11034615, 11101628 and 4 more]; SLC7A9 [PMID 7574487, 11076394, 11076396, 11101628, 11172051, 11676494 and 2 more]; SLCO1A2 [PMID 7574487, 8787677, 9007731, 9334206, 11101628, 11172051 and 3 more]; SLCO1B1 [PMID 7574487, 9007731, 9334206, 10358072, 11101628, 11172051 and 3 more]; SLCO1C1 [PMID 7574487, 9007731, 9334206, 11101628, 11172051, 11676494 and 2 more]; SLCO2A1 [PMID 7574487, 8787677, 9334206, 11101628, 11172051, 11676494 and 2 more]; SLCO2B1 [PMID 7574487, 9007731, 9334206, 11101628, 11172051, 11676494 and 2 more]; SLCO3A1 [PMID 7574487, 8787677, 9007731, 9334206, 11101628, 11172051 and 3 more]; SLCO4A1 [PMID 7574487, 8787677, 9007731, 9334206, 11101628, 11172051 and 3 more].
CA4 catalyses a step that precedes the step catalysed by TCIRG1 [PMID 7574487, 10224039, 11101628, 11172051, 11676494, 12628346 and 1 more].
CA4 controls consumption of carbon dioxide [PMID 7574487, 11101628, 11172051, 11676494, 14600151]; hydrogencarbonate [PMID 1311094, 2111324, 7574487, 7625839, 9054574, 9336012 and 14 more]; water [PMID 7574487, 11101628, 11172051, 11676494, 14600151].
CA4 controls production of carbon dioxide [PMID 1311094, 2111324, 7574487, 7625839, 9054574, 9336012 and 14 more]; hydrogencarbonate [PMID 7574487, 11101628, 11172051, 11676494, 14600151]; water [PMID 1311094, 2111324, 7574487, 7625839, 9054574, 9336012 and 14 more].
CA4 controls transport of the chemical decanoate [PMID 16858612].